SynGO synapse annotation of Vapb
Organism: Rattus norvegicus
Type: Gene Ontology causal activity model
Rationale: vesicle-associated membrane protein-associated protein B (VAPB) is a known ER protein (PMID:26899735). Figure 1: SIM super-resolution microscopy of cultured rat hippocampal neurons showed VAPB localized to the postsynaptic compartment (identified by immunostaining for dendrites with MAP2 and PSD95/DLG4). Figure 1e: VAPB and PTPIP51 are present in synaptoneurosome biochemical fractions prepared from rat brain.. Experimental description: M&M: "Hippocampal neurons were obtained from embryonic day 18 rat embryos and cultured in Neurobasal medium ..." antibody: "Rabbit and rat antibodies to VAPB and PTPIP51 were as described [9]. PMID:22131369 Rabbit anti-PTPIP51 and chicken anti-MAP 2 were from Gentex."
Gene products: Vapb

Annotated activities:
1. activity of Vapb [cell fractionation, cell-based assay, immunodetection assay, qualitative western immunoblotting, super-resolution microscopy: PMID 30841933]
   occurs in: endoplasmic reticulum (part of postsynapse) [PMID 30841933]
2. activity of Vapb [cell fractionation, cell-based assay, immunodetection assay, qualitative western immunoblotting, super-resolution microscopy: PMID 30841933]
   occurs in: endoplasmic reticulum (part of postsynapse (part of glutamatergic synapse (part of hippocampal formation))) [PMID 30841933]